A KEGG ortholog group

Pathways
* Cadherin signaling (map04519)

Functional classification
* KEGG Orthology (KO) > Brite Hierarchies > Protein families: signaling and cellular processes > Cytoskeleton proteins
* Cytoskeleton proteins > Eukaryotic cytoskeleton proteins > Actin filaments / Microfilaments > Actin-binding proteins > Others

The ortholog described above: LIM domain and actin-binding protein 1
KEGG ortholog K23026
Symbol: LIMA1, EPLIN

Genes in model organisms
* Homo sapiens (human): LIMA1
* Mus musculus (house mouse): Lima1
* Rattus norvegicus (rat): Lima1
* Danio rerio (zebrafish): lima1b, lima1a

Cross-references
* GO: 0003785 0045296

References
* Maul RS and Chang DD. EPLIN, epithelial protein lost in neoplasm. Oncogene 18:7838-41 (1999) PMID:10618726
